L-fucose dehydrogenase
KEGG ortholog K18333
EC: 1.1.1.435

[Reactions catalysed]
beta-L-Fucopyranose + NADP+ <=> L-Fucono-1,5-lactone + NADPH + H+ (R13105)

[Pathways]
Fructose and mannose metabolism (map00051)
Metabolic pathways (map01100)
Microbial metabolism in diverse environments (map01120)

[Functional classification]
Enzymes > 1. Oxidoreductases > 1.1  Acting on the CH-OH group of donors > 1.1.1  With NAD+ or NADP+ as acceptor > 1.1.1.435  L-fucose dehydrogenase

[Cross-references]
RN: R13105
COG: COG1028

[References]
Hobbs ME et al. Discovery of an L-fucono-1,5-lactonase from cog3618 of the amidohydrolase superfamily. Biochemistry 52:239-53 (2013) PMID:23214453
